MNXR177654: RXN0-3461.c

Reaction: 2 a peptidoglycan internal segment with (L-alanyl-gamma-D-glutamyl-meso-2,6-diaminopimeloyl-D-alanine) tetrapeptide (MNXM147999) = peptidoglycan D-alanyl-DAP crosslink (MNXM732320) + H2O (WATER)
Not balanced or not checked.
Compounds:
- a peptidoglycan internal segment with (L-alanyl-gamma-D-glutamyl-meso-2,6-diaminopimeloyl-D-alanine) tetrapeptide (MNXM147999; metacycM:CPD-17931), C37H57N7O21*2, charge -2, SMILES [*]O[C@@H]1O[C@H](CO)[C@@H](O[C@@H]2O[C@H](CO)[C@@H](O[*])[C@H](O)[C@H]2NC(C)=O)[C@H](O[C@H](C)C(=O)N[C@@H](C)C(=O)N[C@H](CCC(=O)N[C@@H](CCC[C@@H]([NH3+])C(=O)[O-])C(=O)N[C@H](C)C(=O)[O-])C(=O)[O-])[C@H]1NC(C)=O
- peptidoglycan D-alanyl-DAP crosslink (MNXM732320; seedM:cpd26009), C36H56N10O17*2, charge -2, SMILES [*][NH2+][C@@H](C)C(=O)N[C@H](CCC(=O)[O-])C(=O)N[C@@H](CCCC(NC(=O)[C@@H](C)NC(=O)[C@H](CCCC([NH3+])C(=O)[O-])NC(=O)[C@@H](CCC(=O)[O-])NC(=O)[C@H](C)[NH2+][*])C(=O)[O-])C(=O)N[C@H](C)C(=O)[O-]
- H2O (WATER; mnx:WATER), H2O, charge 0, SMILES [H]O[H]
EC numbers: 3.4.-.-

The same reaction in each source database:
- ModelSEED rxn26052 (RXN0-3461.c): H2O + peptidoglycan D-alanyl-DAP crosslink = peptidoglycan tetrapeptide, glycan chain 1 + peptidoglycan tetrapeptide, glycan chain 2
- ModelSEED rxn26053 (RXN0-3461.p): H2O + peptidoglycan D-alanyl-DAP crosslink = peptidoglycan tetrapeptide, glycan chain 1 + peptidoglycan tetrapeptide, glycan chain 2
